dihydroouabain
Rattus norvegicus, Comparative Toxicogenomics Database, MeSH C000977

Effects on cell and tissue processes:
- dihydroouabain results in increased cell death, in Hippocampus, Neurons (PMID 7953637)
